Caption: (A-B), Parasites can generate ribose-5-phosphate using the oxidative pentose phosphate pathway (TgG6PDH-Tg6PGDH2-TgRPI pathway) and non-oxidative pentose phosphate pathway (TgTKT-TgTAL pathway). (C), Upon disruption of TgG6PDH, TgG6PDH-dependent pentose synthesis is blocked but ribose-5-phosphate is still produced by the intact downstream oxidative pentose phosphate pathway (Tg6PGDH2-TgRPI pathway) which might utilize host-derived PPP intermediates. (D), In Δ6pgdh2 mutants, glucose imported from host cells cannot be fully catabolized to create ribose-5-phosphate. Even so, ribose-5-phosphate was still partly produced through the TgTKT-TgTAL pathway. (E), Similar to Δ6pgdh2 mutants, the Δrpi mutants also partly produced ribose-5-phosphate through the TgTKT-TgTAL pathway. (F), Mutants lacking TgRuPE rely on the TgTKT-TgTAL pathway for supplying Xylulose 5P. Notably, the ribose-5-phosphate can be generally provided by the oxidative and non-oxidative pentose phosphate pathway. (G), In Δtal mutants, the ribose-5-phosphate can be provided through the oxidative pentose phosphate pathway and TgTKT-TgSBPase pathway.
Paper: Metabolic flexibilities and vulnerabilities in the pentose phosphate pathway of the zoonotic pathogen Toxoplasma gondii. Ningbo Xia, et al. PLoS Pathog. 2022 Sep;18(9):e1010864. PMC9521846, F8
Pathway figure: Proposed models for PPP metabolism under various conditions
